Reaction: 1D-4-O-methyl-myo-inositol (MNXM733521) = 5D-5-O-methyl-chiro-inositol (MNXM733659)
Mass and charge balanced.

The same reaction in each source database:
- ModelSEED: 4-O-Methyl-myo-inositol = D-Pinitol

Names: RXN-12208.c

Source identifiers: ModelSEED rxn22531
MetaNetX MNXR176312
